p38 (p38 MAPK)
Signalling relations curated in SPIKE. Organism: Homo sapiens.
p38, 4 genes

Family with members: MAPK11, MAPK12, MAPK13, MAPK14
Upstream: MAP2K3 activates (+) p38 by phosphorylation [Inoue 2005, PMID 15778394]
Upstream: AP-1_I activates (+) p38 [Ferreiro 2010, PMID 20682780]
Upstream: MAP2K4 activates (+) p38 by phosphorylation [Lin A 1995, PMID 7716521]
Upstream: MAP2K6 activates (+) p38 by phosphorylation [Wang W 2002, PMID 11971971]
Upstream: DUSP1 inhibits (-) p38 by dephosphorylation [Imasato A 2002, PMID 12356755]
Upstream: PPM1D inhibits (-) p38 by dephosphorylation [Song 2010, PMID 20093361]
Downstream: p38 activates (+) STAT4 by phosphorylation [Visconti 2000, PMID 10961885]
Downstream: p38 activates (+) MAPKAPK2 by phosphorylation [Han 2002, PMID 12377770]
Downstream: p38 inhibits (-) NFATC4 by phosphorylation [Yang 2002, PMID 11997522]
Downstream: p38 activates (+) ELK1 by phosphorylation [Buchwalter 2004, PMID 14693367]
Downstream: p38 activates (+) AP-1_I, acting on FOS [Ferreiro 2010, PMID 20682780]
Downstream: p38 activates (+) TP53 by phosphorylation [She QB 2000, PMID 10781582]
Downstream: p38 activates (+) ATF2 by phosphorylation [Harper SJ 2001, PMID 11369511]
Downstream: p38 activates (+) EIF4EBP1 by phosphorylation [Harper SJ 2001, PMID 11369511]
Downstream: p38 activates (+) DDIT3 by phosphorylation [Harper SJ 2001, PMID 11369511]